RHEA:76559: ergosteryl-3beta-O-L-aspartate hydrolase

Enzyme classification: EC 3.1.1.121, ergosteryl-3beta-O-L-aspartate hydrolase
Equation: 1-(ergostan-3beta-yl)-L-aspartate + H2O = ergosterol + L-aspartate + H(+)
Left side:
- 1-(ergostan-3beta-yl)-L-aspartate [1-(ergostan-3β-yl)-L-aspartate]: CHEBI:195261; formula C32H49NO4, charge 0; SMILES CC(C)[C@@H](C)/C=C/[C@@H](C)[C@H]1CC[C@H]2C3=CC=C4C[C@@H](OC(=O)[C@@H]([NH3+])CC(=O)[O-])CC[C@]4(C)[C@H]3CC[C@]12C
- H2O [water]: CHEBI:15377; formula H2O, charge 0; SMILES O
Right side:
- ergosterol: CHEBI:16933; formula C28H44O, charge 0; SMILES CC(C)[C@@H](C)/C=C/[C@@H](C)[C@H]1CC[C@H]2C3=CC=C4C[C@@H](O)CC[C@]4(C)[C@H]3CC[C@]12C
- L-aspartate [L-aspartate(1−)]: CHEBI:29991; formula C4H6NO4, charge -1; SMILES [NH3+][C@@H](CC(=O)[O-])C(=O)[O-]
- H(+) [hydron]: CHEBI:15378; formula H, charge 1; SMILES [H+]
Reaction SMILES (left to right): [H][C@@]12CC[C@]([H])([C@H](C)/C=C/[C@H](C)C(C)C)[C@@]1(C)CC[C@@]1([H])/C2=C\C=C2\C[C@@H](OC(=O)[C@@H]([NH3+])CC(=O)[O-])CC[C@@]21C.[H]O[H]>>[H][C@@]12CC[C@]([H])([C@H](C)/C=C/[C@H](C)C(C)C)[C@@]1(C)CC[C@@]1([H])/C2=C\C=C2\C[C@@H](O)CC[C@@]21C.[NH3+][C@@H](CC(=O)[O-])C(=O)[O-].[H+]
Status: approved, chemically balanced.
Cross-references: MetaCyc RXN-23839; KEGG R13190

Enzymes curated in Swiss-Prot (3 proteins, 3 organisms):
- Aspergillus fumigatus (strain ATCC MYA-4609 / CBS 101355 / FGSC A1100 / Af293) (Neosartorya fumigata): erdH, Ergosteryl-3beta-O-L-aspartate hydrolase (Q4WKG2; physiological direction left-to-right; experimental; PMID:32541034)
- Aspergillus oryzae (strain ATCC 42149 / RIB 40) (Yellow koji mold): erdH, Ergosteryl-3beta-O-L-aspartate hydrolase (Q2URG5; physiological direction left-to-right; curator inference; PMID:32541034)
- Neurospora crassa (strain ATCC 24698 / 74-OR23-1A / CBS 708.71 / DSM 1257 / FGSC 987): erdH, Ergosteryl-3beta-O-L-aspartate hydrolase (Q7S6E3; physiological direction left-to-right; curator inference; PMID:32541034)

Literature: PMID:32541034
